a [phospholipid] cis-olefinic fatty acid (cpd43611) in ModelSEED biochemistry

formula C12H21OR, charge 0; SMILES *C(=O)CCCCCCC/C=C\CC

Synonyms: a [phospholipid] (Z)-olefinic fatty acid

MetaCyc Phospholipid-Cis-Olefinic-Fatty-Acids

Consumed in:
- S-Adenosyl-L-methionine + a [phospholipid] cis-olefinic fatty acid <=> S-Adenosyl-homocysteine + H+ + Phospholipid-Cyclopropane-Fatty-Acids (rxn58847)
- a [phospholipid] cis-olefinic fatty acid <=> a [phospholipid] trans-olefinic fatty acid (rxn59278)